Organism: Mus musculus
Source: miRTarBase
Content: experimentally tested microRNA to target interactions; genes are those of the organism named

Weak evidence from HITS-CLIP聽, PMID 24038734 (1):
Fbxo6

microRNA: hsa-miR-500b-3p
